# Myocyte enhancer factor 2 proteins
Organism: Homo sapiens
Source: HGNC, mainclass

Members (4):
- MEF2A, MEF2B, MEF2C, MEF2D